# Mfsd2a (Sodium-dependent lysophosphatidylcholine symporter 1, Q9DA75), Mus musculus

Lipid metabolism enzyme curated in SwissLipids (SLP:000000999). Curated reactions: 4.

- 1-(4Z,7Z,10Z,13Z,16Z,19Z-docosahexaenoyl)-sn-glycero-3-phosphocholine => 1-(4Z,7Z,10Z,13Z,16Z,19Z-docosahexaenoyl)-sn-glycero-3-phosphocholine [RHEA:43861]
- 1-(9Z-octadecenoyl)-sn-glycero-3-phosphocholine => 1-(9Z-octadecenoyl)-sn-glycero-3-phosphocholine [RHEA:43857]
- 1-hexadecanoyl-sn-glycero-3-phosphocholine => 1-hexadecanoyl-sn-glycero-3-phosphocholine [RHEA:43865]
- 1-acyl-sn-glycero-3-phosphoethanolamine => 1-acyl-sn-glycero-3-phosphoethanolamine [RHEA:43869]